phorbol 12-phenylacetate 13-acetate 20-homovanillate
Homo sapiens, Comparative Toxicogenomics Database, MeSH C100823

Phorbol 12-phenylacetate 13-acetate 20-homovanillate results in increased activity of protein:
- CASP3 (PMID 10903936)
